Diagram illustrating the regulated mechanisms of calycosin in atherosclerosis
Emerging Role of Calycosin in Inflammatory Diseases: Molecular Mechanisms and Potential Therapeutic Applications. Tongzhan Liu, et al. Biomolecules. 2025 Dec;15(12). PMC12730483, F2

Diagram illustrating the regulated mechanisms of calycosin in atherosclerosis. Calycosin shows potential protective effects on the different layers of vessels, ranging from endothelia to perivascular adipose tissue. Calycosin prevents the progression of atherosclerosis by strengthening autophagy and cholesterol efflux to reduce cell apoptosis through the KLF2-MLKL pathway; it also enhances endothelial function, enacts an anti-contractile effect and restrains vascular calcification mainly by AMPK activation. AMPK—adenosine 5′-monophosphate (AMP)-activated protein kinase; Drp1—dynamin-related protein 1; eNOS—endothelial nitric oxide synthase; KLF2-MLKL—krüppel-like factor 2-mixed lineage kinase domain-like protein; mTOR—mammalian target of rapamycin; PVAT—perivascular adipose tissue; and SNARE—soluble N-ethylmaleimide-sensitive factor attachment protein receptor. The red upward arrows indicate increases, the green downward arrows indicate decreases, and cross marks represent inhibition

Possible Homo sapiens genes, matched automatically to the figure's text: KLF2, MLKL, MTOR, ULK1, SNAR-E
